LE-TGN SNARE
Type: complex
Organism: Homo sapiens
Identifier: SIGNOR-C157
Members: STX16, STX10, VAMP3, VTI1A

Targets:
1. LE-TGN SNARE (complex) up-regulates the activity of IGF2R by relocalization. PMID 18195106
2. LE-TGN SNARE (complex) up-regulates the activity of M6PR by relocalization. PMID 18195106